Automatic matches of the figure's words to Homo sapiens gene names (unchecked): TSC1, TSC2, RHEB, MTOR

Caption: AMPK/mTOR signaling pathway involved in regulation of feed intake in chickens (created with BioRender.com). AMP = adenosine monophosphate; ATP = adenosine triphosphate; LKB1 = liver kinase B1; AMPK = adenosine-monophosphate activated protein kinase; TSC1/TSC2 = tuberous sclerosis complex 1/2; Rheb = Ras homologue enriched in brain; mTOR = mammalian target of rapamycin; Raptor = regulatory-associated protein of mTOR; 4E-BP 1= 4E-binding protein 1; S6K = S6 kinase; Akt = protein kinase B; mTORC1 = mTOR complex 1; mTORC2 = mTOR complex 2; Rag = recombination-activating gene protein
Paper: A bird's-eye overview of molecular mechanisms regulating feed intake in chickens—with mammalian comparisons. Anastasiia R. Volyanskaya, et al. Anim Nutr. 2024 Jun;17(NA). PMC11087724, F1
Pathway figure: AMPK/mTOR signaling pathway involved in regulation of feed intake in chickens (created with BioRender
